Receptor: FGFR2
Organism: Homo sapiens
Protein name: Fibroblast growth factor receptor 2

Ligands in cell-cell communication lists:
FGF2 (Fibroblast growth factor 2): listed by Baccin 2019 (via LIANA), CellCall (via LIANA), CellChatDB (via LIANA), CellChatDB v2, CellPhoneDB v5, CellTalkDB, Cellinker (via LIANA), ConnectomeDB2025, EMBRACE (via LIANA), HPMR (via LIANA), ICELLNET v2, LIANA consensus, LRdb, NicheNet v1, NicheNet v2, OmniPath ligrecextra, Pavlicev 2017, Qiao 2014, Ramilowski 2015, Raredon 2019, connectomeDB2020, iTALK; FGF signalling; secreted signaling; Signaling by Fibroblast growth factor; ligand-receptor; Growth factor: FGF family; secreted ligand; literature supported; stimulation; growth factor; FGF; PMID 4393358, 25772309, 16597617, 8663044, 10950949, 10830168, 11390973, 18332103, 17981115, 7687739, 26267536, 11121055, 33961781, 23331499, 1697263, 17145710
FGF1 (Fibroblast growth factor 1): listed by Baccin 2019 (via LIANA), CellCall (via LIANA), CellChatDB (via LIANA), CellChatDB v2, CellPhoneDB v5, CellTalkDB, Cellinker (via LIANA), ConnectomeDB2025, EMBRACE (via LIANA), ICELLNET v2, LIANA consensus, LRdb, NicheNet v1, NicheNet v2, OmniPath ligrecextra, Pavlicev 2017, Qiao 2014, Ramilowski 2015, Raredon 2019, connectomeDB2020, iTALK; FGF signalling; secreted signaling; Signaling by Fibroblast growth factor; ligand-receptor; Growth factor: FGF family; secreted ligand; literature supported; stimulation; growth factor; FGF; PMID 4393358, 27458533, 25772309, 16597617, 10618369, 11069186, 14732692, 25241761, 23597563, 10339576, 11714710, 22955284, 7499435, 8663044, 21071413, 8576175, 22057274, 33961781, 1697263, 17145710, 23331499
FGF10 (Fibroblast growth factor 10): listed by Baccin 2019 (via LIANA), CellCall (via LIANA), CellChatDB (via LIANA), CellChatDB v2, CellPhoneDB v5, CellTalkDB, Cellinker (via LIANA), ConnectomeDB2025, EMBRACE (via LIANA), ICELLNET v2, LIANA consensus, LRdb, NicheNet v1, NicheNet v2, OmniPath ligrecextra, Pavlicev 2017, Qiao 2014, Ramilowski 2015, Raredon 2019, connectomeDB2020, iTALK; FGF signalling; secreted signaling; Signaling by Fibroblast growth factor; ligand-receptor; Growth factor: FGF family; secreted ligand; literature supported; stimulation; growth factor; FGF; PMID 4393358, 25772309, 16597617, 9582367, 12591959, 8663044, 21071413, 10339576, 25241761, 17145710, 23331499
FGF7 (Fibroblast growth factor 7): listed by Baccin 2019 (via LIANA), CellCall (via LIANA), CellChatDB (via LIANA), CellChatDB v2, CellPhoneDB v5, CellTalkDB, Cellinker (via LIANA), ConnectomeDB2025, EMBRACE (via LIANA), ICELLNET v2, LIANA consensus, LRdb, NicheNet v1, NicheNet v2, OmniPath ligrecextra, Pavlicev 2017, Qiao 2014, Ramilowski 2015, Raredon 2019, connectomeDB2020, iTALK; FGF signalling; secreted signaling; Signaling by Fibroblast growth factor; ligand-receptor; Growth factor: FGF family; secreted ligand; literature supported; stimulation; growth factor; FGF; PMID 4393358, 25772309, 16597617, 12591959, 7687739, 1309608, 8663044, 10339576, 11714710, 7499435, 21071413, 10950949, 9582367, 27192911, 11121055, 23331499
FGF18 (Fibroblast growth factor 18): listed by Baccin 2019 (via LIANA), CellCall (via LIANA), CellChatDB (via LIANA), CellChatDB v2, CellTalkDB, Cellinker (via LIANA), ConnectomeDB2025, EMBRACE (via LIANA), ICELLNET v2, LIANA consensus, LRdb, NicheNet v1, NicheNet v2, OmniPath ligrecextra, Pavlicev 2017, Qiao 2014, Ramilowski 2015, Raredon 2019, connectomeDB2020, iTALK; FGF signalling; secreted signaling; Growth factor: FGF family; secreted ligand; literature supported; stimulation; growth factor; FGF; PMID 4393358, 25772309, 16597617, 10751172, 8663044, 23331499
FGF3 (Fibroblast growth factor 3): listed by Baccin 2019 (via LIANA), CellCall (via LIANA), CellChatDB (via LIANA), CellChatDB v2, CellPhoneDB v5, CellTalkDB, Cellinker (via LIANA), ConnectomeDB2025, EMBRACE (via LIANA), ICELLNET v2, LIANA consensus, LRdb, NicheNet v1, NicheNet v2, OmniPath ligrecextra, Pavlicev 2017, Qiao 2014, Ramilowski 2015, connectomeDB2020, iTALK; FGF signalling; secreted signaling; Signaling by Fibroblast growth factor; ligand-receptor; Growth factor: FGF family; secreted ligand; inferred from the human pair; literature supported; stimulation; growth factor; PMID 4393358, 25772309, 16597617, 7592624, 8663044, 23331499
FGF6 (Fibroblast growth factor 6): listed by Baccin 2019 (via LIANA), CellCall (via LIANA), CellChatDB (via LIANA), CellChatDB v2, CellTalkDB, Cellinker (via LIANA), ConnectomeDB2025, EMBRACE (via LIANA), ICELLNET v2, LIANA consensus, LRdb, NicheNet v1, NicheNet v2, OmniPath ligrecextra, Pavlicev 2017, Qiao 2014, Ramilowski 2015, connectomeDB2020, iTALK; FGF signalling; secreted signaling; Growth factor: FGF family; secreted ligand; literature supported; stimulation; growth factor; PMID 4393358, 25772309, 16597617, 8663044, 23331499
FGF8 (Fibroblast growth factor 8): listed by Baccin 2019 (via LIANA), CellCall (via LIANA), CellChatDB (via LIANA), CellChatDB v2, CellTalkDB, Cellinker (via LIANA), ConnectomeDB2025, EMBRACE (via LIANA), ICELLNET v2, LIANA consensus, LRdb, NicheNet v1, NicheNet v2, OmniPath ligrecextra, Pavlicev 2017, Qiao 2014, Ramilowski 2015, connectomeDB2020, iTALK; FGF signalling; secreted signaling; Growth factor: FGF family; secreted ligand; literature supported; stimulation; growth factor; PMID 4393358, 25772309, 16597617, 8663044, 10751172, 16384934, 23331499
FGF9 (Fibroblast growth factor 9): listed by Baccin 2019 (via LIANA), CellCall (via LIANA), CellChatDB (via LIANA), CellChatDB v2, CellTalkDB, Cellinker (via LIANA), ConnectomeDB2025, EMBRACE (via LIANA), ICELLNET v2, LIANA consensus, LRdb, NicheNet v1, NicheNet v2, OmniPath ligrecextra, Pavlicev 2017, Qiao 2014, Ramilowski 2015, connectomeDB2020, iTALK; FGF signalling; secreted signaling; Growth factor: FGF family; secreted ligand; literature supported; growth factor; PMID 4393358, 25772309, 16597617, 8663044, 8576175
FGF16 (Fibroblast growth factor 16): listed by Baccin 2019 (via LIANA), CellCall (via LIANA), CellChatDB (via LIANA), CellChatDB v2, CellTalkDB, Cellinker (via LIANA), ConnectomeDB2025, EMBRACE (via LIANA), ICELLNET v2, LIANA consensus, LRdb, NicheNet v1, NicheNet v2, OmniPath ligrecextra, Pavlicev 2017, Ramilowski 2015, connectomeDB2020, iTALK; FGF signalling; secreted signaling; Growth factor: FGF family; secreted ligand; literature supported; stimulation; growth factor; PMID 4393358, 25772309, 16597617, 15621532
FGF17 (Fibroblast growth factor 17): listed by Baccin 2019 (via LIANA), CellCall (via LIANA), CellChatDB (via LIANA), CellChatDB v2, CellTalkDB, Cellinker (via LIANA), ConnectomeDB2025, EMBRACE (via LIANA), ICELLNET v2, LIANA consensus, LRdb, NicheNet v1, NicheNet v2, OmniPath ligrecextra, Pavlicev 2017, Ramilowski 2015, connectomeDB2020, iTALK; FGF signalling; secreted signaling; Growth factor: FGF family; secreted ligand; literature supported; stimulation; growth factor; PMID 4393358, 25772309, 16597617, 10751172, 10381577, 8663044, 23331499
FGF22 (Fibroblast growth factor 22): listed by Baccin 2019 (via LIANA), CellCall (via LIANA), CellChatDB (via LIANA), CellChatDB v2, CellPhoneDB v5, CellTalkDB, Cellinker (via LIANA), ConnectomeDB2025, EMBRACE (via LIANA), ICELLNET v2, LIANA consensus, LRdb, NicheNet v1, NicheNet v2, OmniPath ligrecextra, Ramilowski 2015, connectomeDB2020, iTALK; FGF signalling; secreted signaling; Signaling by Fibroblast growth factor; ligand-receptor; Growth factor: FGF family; secreted ligand; literature supported; stimulation; growth factor; PMID 4393358, 25772309, 16597617, 12591959, 8663044, 23331499
FGF4 (Fibroblast growth factor 4): listed by Baccin 2019 (via LIANA), CellCall (via LIANA), CellChatDB (via LIANA), CellChatDB v2, CellTalkDB, Cellinker (via LIANA), ConnectomeDB2025, ICELLNET v2, LIANA consensus, LRdb, NicheNet v1, NicheNet v2, OmniPath ligrecextra, Pavlicev 2017, Qiao 2014, Ramilowski 2015, connectomeDB2020, iTALK; FGF signalling; secreted signaling; Growth factor: FGF family; secreted ligand; literature supported; stimulation; growth factor; PMID 4393358, 25772309, 16597617, 11486033, 8663044, 23331499
FGF5 (Fibroblast growth factor 5): listed by Baccin 2019 (via LIANA), CellCall (via LIANA), CellChatDB (via LIANA), CellChatDB v2, CellTalkDB, Cellinker (via LIANA), ConnectomeDB2025, EMBRACE (via LIANA), ICELLNET v2, LIANA consensus, LRdb, NicheNet v1, NicheNet v2, OmniPath ligrecextra, Pavlicev 2017, Ramilowski 2015, connectomeDB2020, iTALK; FGF signalling; secreted signaling; Growth factor: FGF family; secreted ligand; literature supported; stimulation; growth factor; PMID 4393358, 25772309, 16597617, 8386828, 11876253, 38637504, 8663044
FGF19 (Fibroblast growth factor 19): listed by Baccin 2019 (via LIANA), CellCall (via LIANA), CellChatDB (via LIANA), CellChatDB v2, CellTalkDB, ConnectomeDB2025, EMBRACE (via LIANA), ICELLNET v2, LIANA consensus, LRdb, NicheNet v1, NicheNet v2, OmniPath ligrecextra, Pavlicev 2017, Ramilowski 2015, connectomeDB2020, iTALK; FGF signalling; secreted signaling; Growth factor: FGF family; secreted ligand; literature supported; stimulation; growth factor; PMID 4393358, 25772309, 16597617
FGF23 (Fibroblast growth factor 23): listed by Baccin 2019 (via LIANA), CellCall (via LIANA), CellTalkDB, Cellinker (via LIANA), ConnectomeDB2025, EMBRACE (via LIANA), LIANA consensus, LRdb, NicheNet v1, NicheNet v2, OmniPath ligrecextra, Ramilowski 2015, connectomeDB2020, iTALK; secreted ligand; literature supported; stimulation; growth factor; PMID 16597617, 16081635, 12032146
FGF20 (Fibroblast growth factor 20): listed by CellCall (via LIANA), CellChatDB (via LIANA), CellChatDB v2, CellTalkDB, Cellinker (via LIANA), ConnectomeDB2025, ICELLNET v2, LIANA consensus, LRdb, NicheNet v1, NicheNet v2, OmniPath ligrecextra, connectomeDB2020; FGF signalling; secreted signaling; Growth factor: FGF family; secreted ligand; predicted; stimulation; PMID 4393358, 25772309, 16597617, 15621532
PF4 (Platelet factor 4): listed by Baccin 2019 (via LIANA), CellTalkDB, Cellinker (via LIANA), ConnectomeDB2025, EMBRACE (via LIANA), LIANA consensus, LRdb, NicheNet v1, NicheNet v2, OmniPath ligrecextra, Ramilowski 2015, connectomeDB2020, iTALK; secreted ligand; literature supported; stimulation; PMID 9558385
NCAM1 (Neural cell adhesion molecule 1): listed by Baccin 2019 (via LIANA), CellTalkDB, ConnectomeDB2025, EMBRACE (via LIANA), LIANA consensus, LRdb, NicheNet v1, NicheNet v2, OmniPath ligrecextra, Ramilowski 2015, iTALK; putative; predicted; PMID 12121226
FGF11 (Fibroblast growth factor 11): listed by CellTalkDB, EMBRACE (via LIANA), LIANA consensus, LRdb, NicheNet v1, NicheNet v2, OmniPath ligrecextra, Pavlicev 2017, Ramilowski 2015, iTALK; putative; growth factor; PMID 16597617
FGF12 (Fibroblast growth factor 12): listed by CellTalkDB, EMBRACE (via LIANA), LIANA consensus, LRdb, NicheNet v1, NicheNet v2, OmniPath ligrecextra, Pavlicev 2017, Ramilowski 2015, iTALK; putative; growth factor; PMID 16597617
FGF13 (Fibroblast growth factor 13): listed by CellTalkDB, EMBRACE (via LIANA), LIANA consensus, LRdb, NicheNet v1, NicheNet v2, OmniPath ligrecextra, Pavlicev 2017, Ramilowski 2015, iTALK; putative; growth factor; PMID 16597617
FGF14 (Fibroblast growth factor 14): listed by CellTalkDB, EMBRACE (via LIANA), LIANA consensus, LRdb, NicheNet v1, NicheNet v2, OmniPath ligrecextra, Pavlicev 2017, Ramilowski 2015, iTALK; putative; growth factor; PMID 16597617
FGF21 (Fibroblast growth factor 21): listed by CellCall (via LIANA), CellTalkDB, ConnectomeDB2025, LIANA consensus, LRdb, NicheNet v2, OmniPath ligrecextra, Ramilowski 2015, iTALK; putative; stimulation; growth factor; PMID 16597617
L1CAM (Neural cell adhesion molecule L1): listed by CellTalkDB, EMBRACE (via LIANA), LIANA consensus, LRdb, OmniPath ligrecextra, Ramilowski 2015, iTALK; putative; PMID 32196115
CCN2 (CCN family member 2): listed by Baccin 2019 (via LIANA), ConnectomeDB2025, LIANA consensus, NicheNet v2, connectomeDB2020; secreted ligand; PMID 23142580
TIMP1 (Metalloproteinase inhibitor 1): listed by CellPhoneDB (via LIANA), CellTalkDB, LIANA consensus, NicheNet v2; PMID 32103204
FCER2 (Low affinity immunoglobulin epsilon Fc receptor): listed by CellPhoneDB v5, ICELLNET v2; Signaling by FC receptor; receptor-receptor; Growth factor; PMID 35922511
MAPK1 (Mitogen-activated protein kinase 1): listed by LRdb, OmniPath ligrecextra; inhibition
RPS27A (Ubiquitin-ribosomal protein eS31 fusion protein): listed by LRdb, OmniPath ligrecextra
UBA52 (Ubiquitin-ribosomal protein eL40 fusion protein): listed by LRdb, OmniPath ligrecextra
UBB (Polyubiquitin-B): listed by LRdb, OmniPath ligrecextra
UBC (Polyubiquitin-C): listed by LRdb, OmniPath ligrecextra
24-Epibrassinolide: listed by MetaLinksDB; metabolite binding; score 339
APP (Amyloid-beta precursor protein): listed by NicheNet v1; predicted
BMP2 (Bone morphogenetic protein 2): listed by NicheNet v1; predicted
BMP4 (Bone morphogenetic protein 4): listed by NicheNet v1; predicted
CTGF: listed by NicheNet v1; predicted
Citric acid: listed by MetaLinksDB; metabolite binding; score 800
D-Mannose: listed by MetaLinksDB; metabolite binding; score 439
EPHA4 (Ephrin type-A receptor 4): listed by NicheNet v2
FAM3B (Protein FAM3B): listed by ConnectomeDB2025; PMID 33975953
Fumaric acid: listed by MetaLinksDB; metabolite binding; score 428
IL17RD (Interleukin-17 receptor D): listed by OmniPath ligrecextra; inhibition
KL (Klotho): listed by NicheNet v1; predicted
KLB (Beta-klotho): listed by OmniPath ligrecextra; stimulation
L-2,4-diaminobutyric acid: listed by MetaLinksDB; metabolite binding; score 428
PIK3CB (Phosphatidylinositol 4,5-bisphosphate 3-kinase catalytic subunit beta isoform): listed by NicheNet v1; predicted
Sulfate: listed by MetaLinksDB; metabolite binding; score 800
Sunitinib: listed by MetaLinksDB; metabolite binding; score 589; metabolite inhibition
TFF1 (Trefoil factor 1): listed by NicheNet v1; predicted
Thalidomide: listed by MetaLinksDB; metabolite binding; score 854; metabolite inhibition
beta-Sitostenone: listed by MetaLinksDB; metabolite binding; score 428